A compound

## Properties
* Formula: C9H18N2O4
* Exact mass: 218.1267
* Mol weight: 218.25

## Reactions
* ATP + 2 this compound <=> AMP + Diphosphate + Bisucaberin B (R13318, EC 6.3.2.64)
* 2 ATP + 2 this compound <=> 2 AMP + 2 Diphosphate + Bisucaberin (R13320, EC 6.3.2.64)

## Pathways
* Biosynthesis of various siderophores (map00975)
* Metabolic pathways (map01100)
* Biosynthesis of secondary metabolites (map01110)

## Modules
* Deferoxamine biosynthesis, lysine => deferoxamine E/B (M01053)

The compound described above: N1-Hydroxy-N1-succinylcadaverine
KEGG compound C22915

## Cross-references
* PubChem: 497620266
* PDB-CCD: I3U[PDBj]
